Reaction: H2O2 + 4-Methylveratrole <-> 2 H2O + Oxidized donor (SABIO-RK)

Phanerochaete chrysosporium: lignin peroxidase (EC 1.11.1.14).
  - H2O2 + 4-Methylveratrole => H2O + Oxidized donor; rate law Michaelis-Menten; pH 3.5; Km(4-Methylveratrole) 5e-05 ± 1.1e-05 M, concentration(H2O2) 0.0003 M, concentration(unknown compound) 2e-07 M, concentration(4-Methylveratrole) 0 to 0.002 M, kcat 18 ± 1 s^-1
Phanerochaete chrysosporium: lignin peroxidase (EC 1.11.1.14). Source: Mechanistic features of lignin peroxidase-catalyzed oxidation of substituted phenols and 1,2-dimethoxyarenes (PMID 12857756).
  - H2O2 + 4-Methylveratrole => Oxidized donor + H2O; rate law Michaelis-Menten; pH 3.5; kcat 9.7 ± 0.7 s^-1, concentration(H2O2) 1e-06 M, Km(4-Methylveratrole) 5e-05 ± 1.6e-05 M, concentration(4-Methylveratrole) 0 to 0.001 M, concentration(unknown compound) 5e-07 M